Pathway figure: NCAM and attached polysialic acid affect behaviors of breast epithelial cells through differential signaling pathways
Paper: NCAM and attached polysialic acid affect behaviors of breast epithelial cells through differential signaling pathways. Yurong Wu, et al. Acta Biochim Biophys Sin (Shanghai). 2024 Nov 25;56(11). PMC11693866, F0
Candidate Homo sapiens genes, from OCR of the figure and alias matching: CDH1, NCAM1, CTNNB1, KLK3, PLAG1, PROS1, NPEPPS, PSAT1, SNAI2, ITK, SLC22A3, STAT3

Caption: Possible transition pathway between NCAM-140-mediated β-catenin/slug signaling pathway and polysialylated NCAM-mediated EGFR/STAT3 signaling pathway
